Reaction: dioxygen (CHEBI:15379) + 4 hydron (CHEBI:15378) + 4 iron(2+) (CHEBI:29033) => 2 water (CHEBI:15377) + 4 iron(3+) (CHEBI:29034)

Catalytic residues:
- Trp126 (Trp126 in PDB 1v54 chain A, CATH 1.20.210.10): proton acceptor, proton donor, proton relay
- His61 (His61 in PDB 1v54 chain A, CATH 1.20.210.10): metal ligand
- Asp91 (Asp91 in PDB 1v54 chain A, CATH 1.20.210.10): proton acceptor, proton donor, proton relay
- Ser156 (Ser156 in PDB 1v54 chain A, CATH 1.20.210.10): proton acceptor, proton donor, proton relay
- Ser157 (Ser157 in PDB 1v54 chain A, CATH 1.20.210.10): proton acceptor, proton donor, proton relay
- His240 (His240 in PDB 1v54 chain A, CATH 1.20.210.10): covalently attached, electrostatic stabiliser, metal ligand, radical stabiliser
- Glu242 (Glu242 in PDB 1v54 chain A, CATH 1.20.210.10): proton acceptor, proton donor, proton relay
- Tyr244 (Tyr244 in PDB 1v54 chain A, CATH 1.20.210.10): covalently attached, hydrogen radical donor, proton acceptor, proton donor, proton relay, single electron acceptor
- His291 (His291 in PDB 1v54 chain A, CATH 1.20.210.10): metal ligand, proton acceptor, proton donor
- Ser255 (Ser255 in PDB 1v54 chain A, CATH 1.20.210.10): proton acceptor, proton donor, proton relay
- His290 (His290 in PDB 1v54 chain A, CATH 1.20.210.10): metal ligand
- Arg438 (Arg438 in PDB 1v54 chain A, CATH 1.20.210.10): proton acceptor, proton donor, proton relay
- Thr316 (Thr316 in PDB 1v54 chain A, CATH 1.20.210.10): proton acceptor, proton donor, proton relay
- Lys319 (Lys319 in PDB 1v54 chain A, CATH 1.20.210.10): proton acceptor, proton donor, proton relay

Mechanism proposal 1 (rating 3 of 3): Cytochrome c oxidase is a redox driven proton pump that utilises free energy of oxygen reduction for creation of proton gradient across the mitochondrial membrane. All protons pumped across the membrane and three out of the four substrate protons consumed per cycle are transferred through the so-called D-pathway. It leads from the conserved Asp91 under involvement of solvent molecules straight up to Ser156 and Ser157 and from there through a large presumably water-filled cavity to the conserved Glu242 [PMID:15147881, PMID:2765763, PMID:9788998]. The further pathway for protons consist of two chain of water molecules. One connecting Glu242 to propionate D of haem A3 via the NH group of Trp126 and one connecting Glu242 to the catalytic site of the enzyme [PMID:15147881, PMID:2765763]. One of the chemical protons presumably comes via the K-pathway. This involves Lys319 that could receive protons either from Ser255 directly or from the conserved subunit II Glu residue indirectly. It would transfer the proton via Thr316 the hydroxy group of the side chain of hame A3 to Tyr244 which is covalently cross-linked to His240 [PMID:15147881, PMID:9788998]. The effect of the cross-link would be to lower the pKa of Tyr244 making this residue a possible proton donor for O2 intermediates bound at the active site [PMID:15598510]. Electrons are supplied by cytochrome c via CuA - haem A - haem A3/CuB at the binuclear centre and the residues Arg438 Arg439 and Phe377 may be involved in these electron transfers [PMID:10775261].
Step 1. Dioxygen initiates a electrophilic attack on Fe(II).
Step 2. Dioxygen transfers two electrons to Fe(II). Through a series of homolytic reactions, the copper centre then transfers a single electron to Tyr244, and the dioxygen bond is cleaved. The net result is Fe(IV) with a oxo group bound,a tyrosyl radical and Cu(II) with a hydroxide group bound.
Step 3. Water deprotonates His291. The Cu(II) bound hydroxide deprotonates bulk water through a proton relay chain that includes 11 water molecules, Glu242, Ser157, Ser156 and Asp91.
Step 4. A single electron is transferred from ferrocytochrome C, to CuA, Haem A to Haem A3 and thence to Cu(II), which immediately donates its electron to the tyrosyl radical. His291 deprotonates water, which deprotonates Arg438, thence Trp126 which deprotonates bulk water through a proton relay chain that includes 10 water molecules, Glu242, Ser157, Ser156 and Asp91.
Step 5. Tyr244 deprotonates Cu(II) bound water.
Step 6. Water deprotonates His291. The Cu(II) bound hydroxide deprotonates bulk water through a proton relay chain that includes 11 water molecules, Glu242, Ser157, Ser156 and Asp91.
Step 7. A single electron is transferred from ferrocytochrome C, to CuA, Haem A to Haem A3 and thence to Cu(II). His291 deprotonates water, which deprotonates Arg438, thence Trp126 which deprotonates bulk water through a proton relay chain that includes 10 water molecules, Glu242, Ser157, Ser156 and Asp91.
Step 8. Cu(I) donates a single electron to Fe(IV), which causes the oxo group to deprotonate the Cu(I) bound water.
Step 9. Water deprotonates His291. The Fe(III) bound hydroxide deprotonates bulk water through a proton relay chain that includes 11 water molecules, Glu242, Ser157, Ser156 and Asp91.
Step 10. A single electron is transferred from ferrocytochrome C, to CuA, Haem A to the Fe(III) of Haem A3, which causes the elimination of the Fe(II) bound water molecule. The carboxylate of Haem A3 deprotonates Trp126, which deprotonates bulk water through a proton relay chain that includes 10 water molecules, Glu242, Ser157, Ser156 and Asp91.
Step 11. Water deprotonates His291. The Cu(II) bound hydroxide deprotonates Tyr244, which deprotonates the hydroxyl group of Haem A3, which deprotonates bulk water through a proton relay chain that involves 2 water molecules, Thr316, Lys319 and Ser255.
Step 12. A single electron is transferred from ferrocytochrome C, to CuA, Haem A to Haem A3 and thence to Cu(II). His291 deprotonates water, which deprotonates Arg438, thence Trp126 which deprotonates bulk water through a proton relay chain that includes 10 water molecules, Glu242, Ser157, Ser156 and Asp91.
Chemical components: intermediate collapse, radical termination, intermediate terminated, electron transfer, radical formation, cofactor used, decoordination from a metal ion, intermediate formation, proton transfer, bimolecular nucleophilic addition, native state of cofactor regenerated, overall product formed, bimolecular nucleophilic substitution, hydride transfer, coordination to a metal ion, proton relay, redox reaction, electron relay, overall reactant used, native state of enzyme regenerated
References: (PMID:9788998); (PMID:9443344); (PMID:15165901); (PMID:10775261); (PMID:15147881); (PMID:15598510); (PMID:12765763); (PMID:19575527); (PMID:24082138); (PMID:28521498); (PMID:23282175); (PMID:22201543); (PMID:27029379); (PMID:23057757); (PMID:23643727); (PMID:23696843); (PMID:25268561); (PMID:21889506); (PMID:25474152); (PMID:23996000); (PMID:22086149); (PMID:25114210); (PMID:25678950); (PMID:25646428); (PMID:21463601); (PMID:26310633); (PMID:23674679); (PMID:20964330); (PMID:23864498); (PMID:24198332); (PMID:10338009); (PMID:27605664); (PMID:27830641); (PMID:27979921); (PMID:14673090); (PMID:17470809); (PMID:19164527); (PMID:20208153); (PMID:20385840); (PMID:21211513)

The enzyme is cytochrome-c oxidase (AA3 type) (EC 1.9.3.1), M-CSA entry 124. Reference protein: MT-CO1 (P00396) of Bos taurus (Bovine); MT-CO2 (P68530) of Bos taurus (Bovine); Q6JTG5.
Cytochrome c oxidase is the component of the respiratory chain that catalyzes the reduction of oxygen to water. Subunits 1-3 form the functional core of the enzyme complex. CO I is the catalytic subunit of the enzyme. Electrons originating in cytochrome c are transferred via the copper A center of subunit 2 and heme A of subunit 1 to the bimetallic center formed by heme A3 and copper B.
